A KEGG ortholog group

The ortholog described above: energy-converting hydrogenase B subunit O
KEGG ortholog K14124
Symbol: ehbO
